EC 3.4.22.B37: calpain B (BRENDA)
Reaction: broad endopeptidase specificity
Class: Hydrolases > Acting on peptide bonds (peptidases) > Cysteine endopeptidases
Synonyms: calpain, calpain B, calpainB, CALPB

Protein in Drosophila melanogaster: CalpB (Q9VT65) [Boeckmann 2003, Jekely 1999, Friedrich 2004a, Friedrich 2004b, Kovacs 2009]; studied in [Farkas 2003, Tompa 2001, Osman 2009]
Substrates and products in Drosophila melanogaster: peptide + H2O -> hydrolyzed peptide [Boeckmann 2003]; N-terminal autolysis in a Ca2+-dependent manner which runs parallel with the enzyme activation [Jekely 1999]; microtubule-associated protein 2c + H2O -> ? [Kovacs 2009]; N-succinyl-L-Leu-L-Tyr-7-amido-4-methylcoumarin + H2O -> N-succinyl-L-Leu-L-Tyr + 7-amino-4-methyl-coumarin [Kovacs 2009]
Metals and ions in Drosophila melanogaster: Ca2+ (half-maximal activation at 3.28 mM for the soluble calpain B and 4.38 mM for the renatured calpain B) [Jekely 1999]; Ca2+ (stimulation with Ca2+ results in autolytic conversion from the 104000 Da to a 81000 Da form with intermediary fragments. The two major products of autolysis appear at 96000 Da and 81000 Da) [Farkas 2003]; Ca2+ (activates the enzyme) [Friedrich 2004a]; Ca2+ (activates calpain B, the enzyme undergoes N-terminal autolysis upon addition of Ca2+) [Friedrich 2004b]; Ca2+ (a 6.4 mM free Ca2+ concentration is required for the half maximal activation of calpain B) [Kovacs 2009]
Activators (+) in Drosophila melanogaster: no activation by phosphatidylinositol 4,5-diphosphate, phosphatidylinositol 4-monophosphate, phosphatidylinositol or phosphatidic acid. N-terminal autolysis in a Ca2+-dependent manner which runs parallel with the enzyme activation [Jekely 1999]; domain III might be the primary lipid binding site of calpain and may play a decisive role in orchestrating Ca2+- and lipid activation of the enzyme [Tompa 2001]; Ca2+ (2-3 mM is required for half-activation) [Friedrich 2004a]; Ca2+ (2-4 mM is required for half-activation) [Friedrich 2004b]
Inhibitors (-) in Drosophila melanogaster: carbobenzoxy-valinyl-phenylalaninal [Osman 2009]; N-acetyl-leucyl-leucyl-norleucinal [Osman 2009]
Function in Drosophila melanogaster: physiological function (calpainB is required for acute myeloid leukemia 1-ETO-induced blood cell disorders in Drosophila) [Osman 2009]
Localisation in Drosophila melanogaster: cytoplasm (in Schneider S2 cells, with increasing Ca2+ concentrations the enzyme adheres to intracellular membranes) [Jekely 1999]; membrane (with increasing Ca2+ concentrations the enzyme adheres to intracellular membranes) [Jekely 1999]; membrane [Farkas 2003]; cytoplasm [Friedrich 2004a, Friedrich 2004b]
Source tissue in Drosophila melanogaster: egg (high activity) [Farkas 2003]; embryo (in the late embryos high activity is detected in the tracheas and their orifices as well as in the larynx) [Farkas 2003]; imago [Farkas 2003]; larva (in the early larval stage the calpain B level is very low. After this stage the level rises strongly, indicating the vigorous transcription of the CalpB gene up to the third larval stage, then the level becomes constant in the pupa and imago) [Farkas 2003]; larynx (in the late embryos high activity is detected in the tracheas and their orifices as well as in the larynx) [Farkas 2003]; calpain B is detectable in all developmental stages of the fly [Farkas 2003]; oocyte [Farkas 2003]; ovarian follicle (activity is strongly detectable in follicular and border cells of the oocyte) [Farkas 2003]; ovary [Farkas 2003]; pupa [Farkas 2003]; salivary gland (high expression) [Farkas 2003]; Schneider S2 cell [Farkas 2003]; trachea (in the late embryos high activity is detected in the tracheas and their orifices as well as in the larynx) [Farkas 2003]; SCHNEIDER-2 cell [Friedrich 2004b, Kovacs 2009]; hemocyte [Osman 2009]
Post-translational modification in Drosophila melanogaster: phosphoprotein (phosphorylation elevates the Ca2+ sensitivity of the protease. The activation of the extracellular signal-regulated protein kinase pathway by extracellular signals results in the phosphorylation and activation of calpain B in fruit flies) [Kovacs 2009]
Variants in Drosophila melanogaster: Q73G/N74V/A75P/N223A/Q224V (mutation within the autolytic cleavage sites, autolysis is not arrested by the mutations but its site shifts to new, nearby peptide bonds. In the case of site between Q224 and N225, two new sites emerge: one at F215-T216 and one at G230-R231. In the case of site between N74 and A75, modification gives rise to low intensity, blurred bands which can not be analyzed by sequencing) [Farkas 2003]; C314A (inactive) [Kovacs 2009]; S845E (the mutation causes a small but reproducible increase in the activation of calpain B) [Kovacs 2009]; T747E (the mutation causes a large increase in the activation of calpain B) [Kovacs 2009]
Subunits in Drosophila melanogaster: x * 90134, calculation from nucleotide sequence [Jekely 1999]; x * 104000, SDS-PAGE, calculation from nucleotide sequence [Farkas 2003]; monomer [Friedrich 2004b]
Molecular weight in Drosophila melanogaster: 90134 Da (x * 90134, calculation from nucleotide sequence) [Jekely 1999]; 104000 Da (x * 104000, SDS-PAGE, calculation from nucleotide sequence) [Farkas 2003]; 81000 Da (estimated from amino acid sequence, activated enzyme after N-terminal autolysis) [Friedrich 2004b]; 104000 Da (estimated from amino acid sequence, full length enzyme) [Friedrich 2004b]
Cloning in Drosophila melanogaster: expression in Escherichia coli [Jekely 1999, Friedrich 2004b]; mutant enzyme Q73G/N74V/A75P/N223A/Q224V expressed in Escherichia coli [Farkas 2003]; cDNA encoding for domain III is expressed in Escherichia coli [Tompa 2001]; expressed in Escherichia coli BL21(DE3) cells [Kovacs 2009]
Purification in Drosophila melanogaster: Ni-NTA column chromatography [Kovacs 2009]
Names used in Drosophila melanogaster: calpain B [Friedrich 2004a, Friedrich 2004b, Kovacs 2009]; calpainB [Osman 2009]

Protein in Gecarcinus lateralis: CalpB (Q5IW12) [Kim 2005]
Activators (+) in Gecarcinus lateralis: CalpB expression is not affected by eyestalk ablation [Kim 2005]
Source tissue in Gecarcinus lateralis: digestive gland [Kim 2005]; gill [Kim 2005]; gonad [Kim 2005]; heart [Kim 2005]; hindgut [Kim 2005]; integument [Kim 2005]; neural ganglion [Kim 2005]; skeletal muscle [Kim 2005]; Y-organ [Kim 2005]
Molecular weight in Gecarcinus lateralis: 88900 Da (estimated from amino acid sequence) [Kim 2005]
Names used in Gecarcinus lateralis: calpain B [Kim 2005]; CALPB [Kim 2005]

Protein in Drosophila sp. (in: flies): studied in [Park 2008]
Substrates and products in Drosophila sp. (in: flies): calpain B + H2O -> ? (initial autolysis of calpain B seems to occur intramolecularly) [Park 2008]; casein + H2O -> ? [Park 2008]
Subunits in Drosophila sp. (in: flies): monomer (1 * 83000, SDS-PAGE) [Park 2008]
Molecular weight in Drosophila sp. (in: flies): 83000 Da (1 * 83000, SDS-PAGE) [Park 2008]
Cloning in Drosophila sp. (in: flies): expression in Escherichia coli [Park 2008]
Names used in Drosophila sp. (in: flies): CALPB [Park 2008]

References:
[Boeckmann 2003] Boeckmann, B.; Bairoch, A.; Apweiler, R.; Blatter, M.C.; Estreicher, A.; Gasteiger, E.; Martin M.J.; Michoud, K.; O'Donovan, C.; Phan, I.; Pilbout, S.; Schneider, M. The SWISS-PROT protein knowledgebase and its supplement TrEMBL (2003), Nucleic Acids Res., 31, 365-370.
[Jekely 1999] Jekely, G.; Friedrich, P. Characterization of two recombinant Drosophila calpains. CALPA and a novel homolog, CALPB (1999), J. Biol. Chem., 274, 23893-23900.
[Farkas 2003] Farkas, A.; Tompa, P.; Schad, E.; Sinka, R.; Jekely, G.; Friedrich, P. Autolytic activation and localization in Schneider cells (S2) of calpain B from Drosophila (2003), Biochem. J., 378, 299-305.
[Tompa 2001] Tompa, P.; Emori, Y.; Sorimachi, H.; Suzuki, K.; Friedrich, P. Domain III of calpain is a Ca2+-regulated phospholipid-binding domain (2001), Biochem. Biophys. Res. Commun., 280, 1333-1339.
[Friedrich 2004a] Friedrich, P. The intriguing Ca2+ requirement of calpain activation (2004), Biochem. Biophys. Res. Commun., 323, 1131-1133.
[Friedrich 2004b] Friedrich, P.; Tompa, P.; Farkas, A. The calpain-system of Drosophila melanogaster: coming of age (2004), Bioessays, 26, 1088-1096.
[Kim 2005] Kim, H.W.; Chang, E.S.; Mykles, D.L. Three calpains and ecdysone receptor in the land crab Geocarcinus lateralis: sequences, expression and effects of elevated ecdysteroid induced by eyestalk ablation (2005), J. Exp. Biol., 208, 3177-3197.
[Park 2008] Park, M.W.; Emori, Y. Drosophila calpain B is monomeric and autolyzes intramolecularly (2008), J. Biochem., 143, 217-228.
[Kovacs 2009] Kovacs, L.; Alexa, A.; Klement, E.; Kokai, E.; Tantos, A.; Gogl, G.; Sperka, T.; Medzihradszky, K.F.; Toezser, J.; Dombradi, V.; Friedrich, P. Regulation of calpain B from Drosophila melanogaster by phosphorylation (2009), FEBS J., 276, 4959-4972.
[Osman 2009] Osman, D.; Gobert, V.; Ponthan, F.; Heidenreich, O.; Haenlin, M.; Waltzer, L. A Drosophila model identifies calpains as modulators of the human leukemogenic fusion protein AML1-ETO (2009), Proc. Natl. Acad. Sci. USA, 106, 12043-12048.